Regulator: Matrine
Type: chemical
Organism: Homo sapiens
Identifier: CHEBI:6700

Targets:
- Matrine (chemical) up-regulates OPRK1 by chemical activation. Other